Target: NADPH oxidase 5
Class: enzyme
Family: NADPH oxidases
Genes: human NOX5

Ligands:
1. NSC 780521 (inhibitor, inhibition; pIC50 6.6; human; PMID 28709950)
2. compound 7c [PMID: 22041175] (inhibitor, inhibition; pKi 6.4; human; PMID 22041175)
3. setanaxib (inhibitor, inhibition; pKi 6.4; human; PMID 22806357)